Pathway figure: The potential mechanisms underlying neuron-derived E2 (NDE2) regulation of synaptic plasticity
Paper: Brain-derived estrogen and neural function. Darrell W. Brann, et al. Neurosci Biobehav Rev. ;132:793-817. PMC8816863, F5
Automatic matches of the figure's words to Homo sapiens gene names (unchecked): DLG4, ACTA1, ACTA2, ACTB, ACTC1, ACTG1, ACTG2, CFL1, CFL2, DSTN, CREB1, CREB3, CREB5, CREB3L1, CREB3L2, CREB3L3, CREB3L4, CREM, ATF1, ATF2, NDEL1, GPER1, BDNF, BDNF-AS, PIK3CA, PIK3CB, PIK3CD, PIK3CG, PIK3R3, PIK3R4, PIK3R5, PIK3R6, PIK3R1, PIK3R2, AKT1, AKT2, AKT3, ESR1, ERAL1, ESR2, MAP2K7, MAP2K1, MAP2K2, EPHB2, MAPK1, MAPK3

Caption: It is proposed that neuron-derived E2 (NDE2) regulates synaptic plasticity via both rapid and genomic signaling mechanisms. 1) Membrane localized estrogen receptors (estrogen receptor-α and β, ERα and ERβ, and G-protein coupled estrogen receptor-1, GPER1) can bind NDE2 and 2) the receptor bound NDE2 then induces rapid PI3K/AKT and MEK/ERK kinase signaling, which is capable of quickly shaping synaptic plasticity. In addition, the activated intracellular kinase signaling also phosphorylates the important transcriptional factor, CREB which further translocates into nucleus to facilitate the expressions of neurotrophic factor BDNF and synaptic protein PSD95. BDNF can also regulate synaptic plasticity by coupling to the rapid intracellular kinases. Moreover, BDNF signaling activates cofilin which is required for F-actin assembly and dendritic spine formation. Intracellular ERα and ERβ act in the genomic signaling pathway by transactivating estrogen response elements (ERE) in regulated genes and promoting genes transcription. CRE = cAMP response element.
